Type: synthetic organic

Targets:
1. Estrogen receptor-α [ESR1] (agonist; pEC50 6.8; human; PMID 18423777)
2. Estrogen receptor-β [ESR2] (agonist, selective; pEC50 8.7; human; PMID 18423777)
3. Estrogen receptor-β [ESR2] (agonist, full agonist, selective; pIC50 8.5-9.0; human; PMID 15456246)

Ligand: WAY200070